COL3A1: innate immunity interactions
Curated in InnateDB. Organism: Homo sapiens.

- SPARC interacts with COL3A1 (physical association). x-ray crystallography, PMID 19011090